Pathways expressed during humoral immune response of SARS-CoV-2 infection
SARS-CoV-2 transcriptome analysis and molecular cataloguing of immunodominant epitopes for multi-epitope based vaccine design. Sandeep Kumar Kushwaha, et al. Genomics. 2020 Nov;112(6):5044-5054. PMC7500163, F1

Schematic representation of the pathways expressed during humoral immune response of SARS-CoV-2 infection. A) MAPK/cAMP pathway; B) Interleukin/MHC pathway; C) NF-kappa B pathway; D) PI3K-AKT signal transduction pathway. Camp acts an intracellular regulator of cellular homeostasis and also negatively regulates proinflammatory signalling, cytokines such as TNF-α and IL-1β leads to decrease in cAMP in the cells, but mechanism behind this action is poorly known so far. In presence of TNF- α, ERK 1/2 is phosphorylated which is present in the MAPK signalling cascade, NF-Kappa B p65 gets translocated in the nucleus all these occurs when there are lower levels of cAMP []. The MAPK pathway and PI3K-AKT pathway are two independent signalling pathways which plays important role in cell survival, proliferation and motility. These pathways also cross talk extensively to either positively or negatively regulate each other [].

Automatic matches of the figure's words to Homo sapiens gene names (unchecked): AN, MMP9, CD6, PDGFB, KITLG, NFKBIA, ATF4, TRIM25, CFLAR, MDM2, VEGFC, TP53, VEGFA
